Electron transport protein HydN (hydN, b2713, UniProt P0AAK4)

Organism: Escherichia coli K-12 MG1655
General function: anaerobic respiration
Specific function: Electron transport from formate to hydrogen.

Gene Ontology
Function: 4 iron, 4 sulfur cluster binding; anaerobic respiration; electron carrier activity; membrane; metal ion binding; oxidoreductase activity